SGO2: pathway-derived functional interactions
Reactome functional interaction network. Organism: Homo sapiens.

- SGO2 is acted on by [catalysis, same complex, shared input] PLK1.
- SGO2 is acted on by [catalysis] CCNB1, CCNB2, CDK1, ESPL1.
- SGO2 is functionally linked, without direction, to [same complex, same reaction, shared input] CDC42, DIAPH2.
- SGO2 is functionally linked, without direction, to [same complex, shared input] AHCTF1, AURKB, B9D2, BIRC5, BUB1, BUB1B, BUB3, CDC20, CDCA5, CDCA8, CENPA, CENPC, CENPE, CENPF, CENPH, CENPI, CENPK, CENPL, CENPM, CENPN, CENPO, CENPP, CENPQ, CENPS, CENPT, CENPU, CKAP5, CLASP1, CLASP2, CLIP1, DSN1, DYNC1H1, DYNC1I1, DYNC1I2, DYNC1LI1, DYNC1LI2, DYNLL1, DYNLL2, EML4, ERCC6L, INCENP, ITGB3BP, KIF18A, KIF2A, KIF2B, KIF2C, KNL1, KNTC1, MAD1L1, MAD2L1, MAPRE1, MIS12, NDC80, NDE1, NDEL1, NSL1, NUDC, NUF2, NUP107, NUP133, NUP160, NUP37, NUP43, NUP85, NUP98, PAFAH1B1, PDS5A, PDS5B, PMF1, PPP1CC, RAD21, RANBP2, RANGAP1, RCC2, RPS27, SEC13, SEH1L, SGO1, SKA1, SKA2, SMC1A, SMC3, SPC24, SPC25, SPDL1, STAG1, STAG2, TAOK1, WAPL, XPO1, ZW10, ZWILCH, ZWINT.